CTSL (cathepsin L1)
Signalling relations curated in SPIKE. Organism: Homo sapiens.

Member of: Cathepsin B-related (family)
Downstream: CTSL activates (+) Autolysosome. degrades contents of autolysosome, necessary for proper turnover [Dennemarker 2010, PMID 20536383]
Downstream: CTSL regulates (effect not stated) H3 by proteolytic processing, acting on H3C7 [Duncan 2008, PMID 18957203]
Downstream: CTSL activates (+) BID by transcription regulation [Cirman 2004, PMID 14581476]
Interacts with: SERPINB3 (IP) [PMID 16189514]; CSTA (IP) [PMID 16189514]; Lysosome [PMID 8129953]; CST7 (IP) [PMID 16189514]; UBA1 (IP) [PMID 16713569]; RXRA (IP) [PMID 16189514]; KIR3DL1 (Y2H) [PMID 18624398]; ATP1A3 (IP) [PMID 16713569]